Regulon: NrtR regulon
Organism: Tolumonas auensis DSM 9187
Source: RegPrecise 3
Regulator type: Transcription factor
Regulation mode: repressor
Size: 4 genes in 2 operons
Method: comparative genomics reconstruction; positions are relative to the first gene's start codon
Biological process: NAD biosynthesis
Effector: Adenosine diphosphate ribose
Regulator family: NrtR
Regulator locus tag: Tola_0584
Regulog: NrtR - Psychromonadaceae/Aeromonadales

Regulated operons:
Operon pncB-nadE
  Site: TTGGTATCTTAAAGGAACCAA at -109 (score 5.4)
  pncB (Tola_0586): Nicotinate phosphoribosyltransferase (EC 2.4.2.11)
  nadE (Tola_0587): NAD+ synthetase
Operon nadD-nrtR
  Site: TTGGTTCCTTTAAGATACCAA at -96 (score 5.4)
  nadD (Tola_0585): Nicotinate-nucleotide adenylyltransferase (EC 2.7.7.18) ## bacterial NadD family
  nrtR (Tola_0584): Nudix-related transcriptional regulator NrtR
